SNR57 (SGD:S000006448)
GO-CAM causal activity model. Organism: Saccharomyces cerevisiae S288C.

Annotated activities:
- SNR57 acts in rRNA methylation [match to sequence model: PMID 10024243]
- SNR57 has rRNA 2'-O-ribose methylation guide activity [match to sequence model: PMID 10024243]
Other statements:
- SNR57 (located in nucleolus) [curator inference: PMID 10024243]
- SNR57 (part of box C/D methylation guide snoRNP complex) [curator inference: PMID 10024243]